Candidate Homo sapiens genes, from OCR of the figure and alias matching: BRAF, STAT3, ARAF, MAPK1, RAF1, MAPK3, OPRK1, MAP2K1, MAP2K2, NMUR1, JAK2

Caption: Potential signaling pathways through which KOR agonism could enhance remyelination. KOR binding by agonists, such as (±)-U50488, leads to downstream ERK1/2 activation, CREB phosphorylation, and myelin-related gene (MOG/PLP/MBP) expression. Alternatively, KOR activation could lead to JAK2/STAT3 signaling and pSTAT3-mediated gene transcription.
Paper: Enhancing Remyelination through a Novel Opioid-Receptor Pathway. Jeremy C. Borniger, et al. J Neurosci. 2016 Nov 23;36(47):11831-11833. PMC5125241, F1
Pathway figure: Signaling pathways through which KOR agonism could enhance remyelination
